Organism: Saccharomyces cerevisiae S288C
Source: Gene Ontology annotations (SGD)

Targets (1):
- S000218100: target of cyclin-dependent protein serine/threonine kinase regulator activity, direct assay, PMID 11118453

Protein: CTK3
Regulator gene: S000004580, Ctk3p
